Acylglycerol (cpd14497) in ModelSEED biochemistry

KEGG C15590

Consumed in:
- ATP + Acylglycerol <=> ADP + 1-Acyl-sn-glycerol 3-phosphate (rxn06473, EC 2.7.1.94)
- ATP + Acylglycerol <=> ADP + Acyl-sn-glycerol 3-phosphate (rxn39417)